Organism: Gluconacetobacter diazotrophicus (strain ATCC 49037 / DSM 5601 / CCUG 37298 / CIP 103539 / LMG 7603 / PAl5)

Sub-pathway: D-glyceraldehyde 3-phosphate from glycerone phosphate
Step 1 of 1: Triosephosphate isomerase, gene tpiA (GDI1932), UniProt A9HJ86, EC 5.3.1.1
  D-glyceraldehyde 3-phosphate = dihydroxyacetone phosphate [RHEA:18585]
  Location: Cytoplasm
  Function: Involved in the gluconeogenesis. Catalyzes stereospecifically the conversion of dihydroxyacetone phosphate (DHAP) to D-glyceraldehyde-3-phosphate (G3P).
  Evidence for the pathway: by sequence model

Sub-pathway: pyruvate from D-glyceraldehyde 3-phosphate
Step 4 of 5: Enolase, gene eno (GDI1927), UniProt A9HJ75, EC 4.2.1.11
  (2R)-2-phosphoglycerate = phosphoenolpyruvate + H2O [RHEA:10164]
  Cofactors: Mg(2+)
  Location: Cytoplasm. Secreted. Cell surface
  Evidence for the pathway: by sequence model

Pathway: glycolysis (carbohydrate degradation) in Gluconacetobacter diazotrophicus (strain ATCC 49037 / DSM 5601 / CCUG 37298 / CIP 103539 / LMG 7603 / PAl5).
